Data on one enzyme class from the literature (BRENDA)
Reaction: tetracycline + oxidized coenzyme F420 = 5a,11a-dehydrotetracycline + reduced coenzyme F420

Natural substrates and products:
- 7-chloro-5a,11a-dehydrotetracycline + reduced 7,8-didemethyl-8-hydroxy-5-deazariboflavin -> 7-chlorotetracycline + oxidized 7,8-didemethyl-8-hydroxy-5-deazariboflavin; Kitasatospora aureofaciens [McCormick 1982]

Substrates and products:
- 7-chloro-5a,11a-dehydrotetracycline + reduced cosynthetic factor-1 -> 7-chlorotetracycline + oxidized cosynthetic factor-1; Kitasatospora aureofaciens [Miller 1960]
- tetracycline + oxidized coenzyme F420 -> 5a,11a-dehydrotetracycline + reduced coenzyme F420; Kitasatospora aureofaciens [Miller 1960]

Cofactors:
- cosynthetic factor-1 enables Streptomyces aureofaciens to produce tetracycline instead of their 5a,11a-dehydro analogues; Kitasatospora aureofaciens [Miller 1960]
- isolation of Cosynthetic Factor I, required for catayltic activity. The factor is dialysable and stable to autoclaving over the pH range of 1 to 10; Kitasatospora aureofaciens [Miller 1960]
- 7,8-didemethyl-8-hydroxy-5-deazariboflavin (i.e. cosynthetic facor-1); Kitasatospora aureofaciens [McCormick 1982]

Function:
- physiological function (mixed cultivation of mutants blocked in tetracycline synthesis reveals fout types of metabolic complementation); Kitasatospora aureofaciens [Blumauerova¡ 1969]

Variants:
- isolated of a pigmented mutant S-1308 producing 7-chloro-5a,11a-dehydrotetracycline along with small amounts of 7-chlorotetracycline. Upon coculture with mutant W-5 presumably blocked early in tetracycline biosynthesis, 7-chlorotetracycline is obtained and correspondingly less of 7-chloro-5a,11a-dehydrotetracycline; Kitasatospora aureofaciens [McCormick 1960]

Enzyme: EC 1.3.98.4: 5a,11a-dehydrotetracycline reductase.
Class: Oxidoreductases > Acting on the CH-CH group of donors > With other, known, physiological acceptors
Synonyms: 12-dehydrotetracycline dehydrogenase, 12-dehydrotetracycline reductase, dehydrooxytetracycline dehydrogenase, oxyR
KEGG pathways: Biosynthesis of secondary metabolites; Biosynthesis of type II polyketide products
MetaCyc pathways: tetracycline and oxytetracycline biosynthesis
Protein:
- Kitasatospora aureofaciens, Kitasatospora aureofaciens Duggar [Blumauerova¡ 1969, McCormick 1982, Miller 1960, McCormick 1960]

References:
[Blumauerova¡ 1969] Blumauerova¡, M.; Hostalek, Z.; Mracek, M.; Podojil, M.; Vanek, Z. Regulation of biosynthesis of secondary metabolites - X. Metabolic complementation of blocked mutants of Streptomyces aureofaciens (1969), Folia Microbiol. (Praha), 14, 226-231.
[McCormick 1982] McCormick, J.; Morton, G. Identity of cosynthetic factor 1 of Streptomyces aureofaciens and fragment FO from coenzyme F420 of Methanobacterium species (1982), J. Am. Chem. Soc., 104, 4014-4015.
[Miller 1960] Miller, P.; Sjolander, N.; Nalesnyk, S.; Arnold, N.; Johnson, S.; Doerschuk, A.; McCormick, J. Cosynthetic factor I, a factor involved in hydrogen-transfer in Streptomyces aureofaciens [4] (1960), J. Am. Chem. Soc., 82, 5002-5003.
[McCormick 1960] McCormick, J.; Hirsch, U.; Sjolander, N.; Doerschuk, A. Cosynthesis of tetracyclines by pairs of Streptomyces aureofaciens mutants [7] (1960), J. Am. Chem. Soc., 82, 5006-5007.